Vitamin B12 and protoheme metabolism in Clostridioides difficile 630
Subsystem of iCN900, a genome-scale metabolic model of Clostridioides difficile 630. It holds 43 reactions and 35 genes.

1. Cob(I)yrinic acid a,c-diamide adenosyltransferase (CYRDAAT), EC 2.5.1.17
   ATP + Cob(I)yrinate a,c diamide + H+ => Adenosyl cobyrinate diamide + Inorganic triphosphate  (cytosol)
   Genes: eutT [CD630_19190]

2. ACARP
   Adenosylcobalamin + H2O <=> Adenosyl cobyrinate diamide + Phosphate  (cytosol)
   Genes: cobC [CD630_34360]

3. Nicotinate-nucleotide dimethylbenzimidazole phosphoribosyltransferase (NNDMBRT), EC 2.4.2.21
   5,6-Dimethylbenzimidazole + Nicotinate D-ribonucleotide => N1-(5-Phospho-alpha-D-ribosyl)-5,6-dimethylbenzimidazole + H+ + Nicotinate  (cytosol)
   Genes: cobT [CD630_34390]

4. Alpha-ribazole 5-phosphate phosphatase (RZ5PP), EC 3.1.3.73
   N1-(5-Phospho-alpha-D-ribosyl)-5,6-dimethylbenzimidazole + H2O => Phosphate + N1-(alpha-D-ribosyl)-5,6-dimethylbenzimidazole  (cytosol)
   Genes: cobC [CD630_34360]

5. ADOCBLS1
   Adenosine-GDP-cobinamide + N1-(alpha-D-ribosyl)-5,6-dimethylbenzimidazole => Adenosyl cobyrinate diamide + GMP + H+  (cytosol)
   Genes: cobS [CD630_34370]

6. ADOCBLS2_2
   N1-(5-Phospho-alpha-D-ribosyl)-5,6-dimethylbenzimidazole + Adenosine-GDP-cobinamide => Adenosylcobalamin + GMP + H+  (cytosol)
   Genes: cobS [CD630_34370]

7. BTS4E
   S-Adenosyl-L-methionine + Dethiobiotin + Sulfurated => Biotin + 5'-Deoxyadenosine + L-Methionine + Unsulfurated  (cytosol)
   Genes: bioY [CD630_29710] or bioB [CD630_02970] or bioB1 [CD630_21550]

8. Biotin acetyl CoA carboxylase ligase (BACCL), EC 6.3.4.10, 6.2.1.11, 6.3.4.15, 6.3.4.11, 6.3.4.9
   ATP + Biotin + H+ => Biotinyl 5 AMP + Diphosphate  (cytosol)
   Genes: birA [CD630_35580]

9. Adenosyl cobinamide kinase (ADOCBIK), EC 2.7.1.156
   Adenosyl cobinamide + ATP => Adenosyl cobinamide phosphate + ADP + H+  (cytosol)
   Genes: cobU [CD630_34380]

10. GDOCBIK
   Adenosyl cobinamide + GTP <=> Adenosyl cobinamide phosphate + GDP + H+  (cytosol)
   Genes: cobU [CD630_34380]

11. L threonine kinase (LTHRK), EC 2.7.1.177
   ATP + L-Threonine <=> ADP + H+ + L-Threonine O-3-phosphate  (cytosol)
   Genes: CD630_02410

12. L threonine phosphate decarboxylase (THRPDC), EC 4.1.1.81
   H+ + L-Threonine O-3-phosphate <=> D-1-Aminopropan-2-ol O-phosphate + CO2  (cytosol)
   Genes: CD630_26920 or cobD [CD630_34320]

13. ADCPS1E
   Adenosyl-cobyrate + D-1-Aminopropan-2-ol O-phosphate + ATP => Adenosyl-cobinamide phosphate + ADP + Phosphate  (cytosol)
   Genes: cbiB [CD630_34330]

14. ACBIPGT_2
   Adenosyl-cobinamide phosphate + GTP => Adenosine-GDP-cobinamide + H+ + Diphosphate  (cytosol)
   Genes: cobU [CD630_34380]

15. Isochorismatase (ICHORT), EC 3.3.2.1
   H2O + Isochorismate => 2,3-Dihydro-2,3-dihydroxybenzoate + Pyruvate  (cytosol)
   Genes: CD630_36320 or CD630_14010

16. 2,3-dihydro-2,3-dihydroxybenzoate dehydrogenase (DHBD), EC 1.3.1.28
   2,3-Dihydro-2,3-dihydroxybenzoate + NAD+ => 2,3-Dihydroxybenzoate + H+ + NADH  (cytosol)
   Genes: fabG [CD630_11820]

17. AH5L
   5-Amino-4-oxopentanoate <=> H2O + Porphobilinogen  (cytosol)
   Genes: hemB [CD630_34190]

18. PGAL
   H2O + Porphobilinogen <=> Hydroxymethylbilane + Ammonium  (cytosol)
   Genes: hemC [CD630_34210]

19. Uroporphyrinogen-III synthase (UPP3S), EC 4.2.1.75
   Hydroxymethylbilane <=> H2O + Uroporphyrinogen III  (cytosol)
   Genes: CD630_34200

20. Uroporphyrinogen methyltransferase (UPP3MT), EC 2.1.1.107
   2 S-Adenosyl-L-methionine + Uroporphyrinogen III => 2 S-Adenosyl-L-homocysteine + Dihydrosirohydrochlorin + H+  (cytosol)
   Genes: CD630_34200

21. Sirohydrochlorin dehydrogenase (NAD) (SHCHD2), EC 1.3.1.76
   Dihydrosirohydrochlorin + NAD+ => H+ + NADH + Sirohydrochlorin  (cytosol)
   Genes: sirC [CD630_34180]

22. SCL
   Co2+ + 5 H+ + Sirohydrochlorin <=> Cobalt-sirohydrochlorin  (cytosol)
   Genes: cbiK [CD630_34220]

23. CPC2MTE
   S-Adenosyl-L-methionine + Cobalt-sirohydrochlorin => S-Adenosyl-L-homocysteine + Cobalt-factor III + H+  (cytosol)
   Genes: cbiK [CD630_34220]

24. CP3S
   Cobalt-factor III + Reduced electron acceptor <=> Cobalt-precorrin 3 + Oxidized electron acceptor + 6 H+  (cytosol)
   Genes: cbiK [CD630_34220]

25. Precorrin-3B C17-methyltransferase (CPC3MT), EC 2.1.1.131
   S-Adenosyl-L-methionine + Cobalt-precorrin 3 => S-Adenosyl-L-homocysteine + Cobalt-precorrin 4  (cytosol)
   Genes: cbiH [CD630_34240]

26. Cobalt precorrin 4 methyltransferase (CODSCL4MT_1)
   S-Adenosyl-L-methionine + Cobalt-precorrin 4 => S-Adenosyl-L-homocysteine + Cobalt-precorrin-5a  (cytosol)
   Genes: cbiF [CD630_34260]

27. Cobalt precorrin 5a deacetylation (CODSCL5DA), EC 3.7.1.12
   Cobalt-precorrin-5a + H2O => Acetaldehyde + Cobalt-precorrin-5b + H+  (cytosol)
   Genes: cbiG [CD630_34250]

28. Cobalt precorrin 5b methyltransferase (CODSCL5BMT), EC 2.1.1.195
   S-Adenosyl-L-methionine + Cobalt-precorrin-5b => S-Adenosyl-L-homocysteine + Cobalt-precorrin 6 + H+  (cytosol)
   Genes: cbiD [CD630_34290]

29. CNOR
   Cobalt-precorrin 6 + H+ + NADH => Cobalt-dihydro-precorrin 6 + NAD+  (cytosol)
   Genes: cbiJ [CD630_34230]

30. CP7MT
   S-Adenosyl-L-methionine + Cobalt-dihydro-precorrin 6 + 7 H+ => S-Adenosyl-L-homocysteine + Cobalt-precorrin-7 + CO2  (cytosol)
   Genes: cbiT [CD630_34270]

31. AP7MT
   S-Adenosyl-L-methionine + Cobalt-precorrin-7 => S-Adenosyl-L-homocysteine + Cobalt-precorrin-8x + H+  (cytosol)
   Genes: cbiE [CD630_34280]

32. CPC8MM_2
   Cobalt-precorrin-8x => Cobyrinate + 7 H+  (cytosol)
   Genes: cbiC [CD630_34300]

33. CLGAL
   ATP + Cobyrinate + L-Glutamine + H2O => ADP + Cob(II)yrinate a,c diamide + L-Glutamate + Phosphate  (cytosol)
   Genes: cobB [CD630_34340]

34. CYRDAR2_2
   Cob(II)yrinate a,c diamide + Reduced FMN + 3 H+ => Cob(I)yrinate a,c-diamide + FMN  (cytosol)

35. CBIATE
   ATP + Cob(I)yrinate a,c-diamide + H+ => Adenosyl-cobyrinate a,c-diamide + Inorganic triphosphate  (cytosol)
   Genes: eutT [CD630_19190]

36. ADCYRSE
   Adenosyl-cobyrinate a,c-diamide + ATP + L-Glutamine + H2O => Adenosyl-cobyrate + ADP + L-Glutamate + Phosphate  (cytosol)
   Genes: cobQ [CD630_34350]

37. Precorrin-6A reductase (CPC6R), EC 1.3.1.54
   Cobalt-precorrin 6 + H+ + NADPH => Cobalt-dihydro-precorrin 6 + NADP+  (cytosol)
   Genes: cbiJ [CD630_34230]

38. Uroporphyrinogen decarboxylase (uroporphyrinogen III) (UPPDC1), EC 4.1.1.37
   4 H+ + Uroporphyrinogen III <=> 4 CO2 + Coproporphyrinogen III  (cytosol)
   Genes: hemE [CD630_17330]

39. Oxygen Independent coproporphyrinogen-III oxidase (CPPPGO2), EC 1.3.98.3, 1.3.99.22
   2 S-Adenosyl-L-methionine + Coproporphyrinogen III => 2 CO2 + 2 5'-Deoxyadenosine + 2 L-Methionine + Protoporphyrinogen IX  (cytosol)
   Genes: hemN [CD630_24640] or hemZ [CD630_27410]

40. P9DH
   Menaquinone 8 + Protoporphyrinogen IX => 4 H+ + Menaquinol 8 + Protoporphyrin  (cytosol)
   Genes: CD630_16790

41. Ferrochelatase (FCLT), EC 4.99.1.1
   Fe2+ + Protoporphyrin => 2 H+ + Protoheme  (cytosol)

42. SAMU3
   S-Adenosyl-L-methionine + 7 H+ + Uroporphyrinogen III => S-Adenosyl-L-homocysteine + Precorrin-1  (cytosol)
   Genes: sirC [CD630_34180] or CD630_34200

43. ALMPC
   S-Adenosyl-L-methionine + Precorrin-1 => S-Adenosyl-L-homocysteine + Dihydrosirohydrochlorin + 8 H+  (cytosol)
   Genes: CD630_34200